Pathway figure: Pattern diagram: JAK/STAT pathway-mediated regulation of EMSCs osteogenesis by the LNGFR-regulated GH/IGF axis
Paper: LNGFR promoting osteogenic differentiation of ectomesenchyme stem cells via activation of GHR-JAK-STAT/IGF1 signaling pathway. Keyu Wang, et al. Stem Cell Res Ther. 2026;17(NA). PMC13326491, F8
Automatic matches of the figure's words to Homo sapiens gene names (unchecked): IGF1R, GHR, IGF1, JAK2, STAT3, RUNX2
Automatic matches of the figure's words to Mus musculus gene names (unchecked): Gh, Igf1r, Ghr, Jak2, Stat3, Runx2

Caption: Pattern diagram: JAK/STAT pathway-mediated regulation of EMSCs osteogenesis by the LNGFR-regulated GH/IGF axis. In WT E16.5d fetal mice, normal LNGFR expression ensures proper binding of GH to GHR, initiating dual regulatory effects: directly promoting IGF-1 expression and activating the JAK2/STAT3 signaling pathway, as evidenced by phosphorylated forms of p-JAK2 and p-STAT3. Importantly, activated JAK2/STAT3 signaling enhances IGF-1 expression through a feedback loop and increases the transcriptional activity of the osteogenic factor RUNX2. This cascade amplifies the osteogenic differentiation of EMSCs into osteoblasts, promoting osteogenesis. In lngfr-/- E16.5d fetal mice, the absence of LNGFR disrupts the interaction between GH and GHR, leading to impaired activation of the JAK2/STAT3 pathway, reduced IGF-1 expression, and decreased RUNX2 transcriptional activity. These effects inhibit EMSCs osteogenic differentiation. Notably, exogenous GH supplementation reactivates both the GH/IGF1 pathway and the JAK2/STAT3 pathway via binding to GHR, rescuing the osteogenic inhibition caused by LNGFR deficiency. Furthermore, the JAK2/STAT3 inhibitor AG490 and the pathway activator RO8191 confirm that the JAK2/STAT3 pathway is a key mediator of LNGFR-regulated osteogenesis(This figure was created with BioRender.com.)
